Organism: Homo sapiens
Source: HGNC, mainclass

Members (20):
CTTNBP2, CTTNBP2NL, FGFR1OP2, MINK1, MOB4, PDCD10, PPP2CA, PPP2CB, PPP2R1A, PPP2R1B, SIKE1, SLMAP, STK24, STK25, STK26, STRIP1, STRIP2, STRN, STRN3, STRN4

Category: STRIPAK complex